2-keto-3-deoxy-L-galactonate (cpd23364) in ModelSEED biochemistry

formula C6H9O6, charge -1, mass 178.0; SMILES O=C([O-])C(=O)C[C@H](O)[C@@H](O)CO; InChIKey WPAMZTWLKIDIOP-UCORVYFPSA-M

Synonyms: 2-Dehydro-3-deoxy-L-galactonate; 2-dehydro-3-deoxy-L-galactonate; 2-keto-3-deoxy-L-galactonic acid; 3-deoxy-L-threo-hex-2-ulosonate; 3-deoxy-L-threo-hex-2-ulosonic acid; L-threo-3-deoxy-hexulosonate; L-threo-3-Deoxy-hexulosonate; L-threo-3-deoxyhexulosonate

KEGG C20680; MetaCyc CPD-12349; ChEBI 75545

Formed in:
- L-Galactonate => H2O + 2-keto-3-deoxy-L-galactonate (rxn21749, EC 4.2.1.146)
- 3,6-anhydro-L-galactonate <=> 2-keto-3-deoxy-L-galactonate (rxn48149, EC 5.5.1.25)
Consumed in:
- 2-keto-3-deoxy-L-galactonate <=> Pyruvate + L-Glycerose (rxn21750, EC 4.1.2.54)
- NAD + 2-keto-3-deoxy-L-galactonate <=> NADH + H+ + 2,5-Diketo-3-deoxy-D-gluconate (rxn46576, EC 1.1.1.389)